Caption: Mosquito innate immune pathways. (A) Toll-pathway signaling is initiated by Spӓtzle 5 binding to the Toll receptor, initiating the dissociation of Dif from Cactus. Dif translocates to the nucleus where it initiates transcription of antimicrobial genes; (B) Recognition of pathogen-associated molecular patterns (PAMPs) by peptidoglycan recognition protein-LC results in activation and translocation of Relish to the nucleus, and subsequent transcription of antimicrobial genes; (C) Extracellular unpaired (upd) binds to the transmembrane receptor Domeless, initiating dimerization of Stat92E, resulting in the subsequent transcription of antimicrobial genes. (D) The prophenoloxidase cascade is activated by PAMP activation of the serine proteinase cascade. The pro-prophenoloxidase activating enzyme (PPAE) peptide becomes activated upon cleavage by upstream serine proteinases, resulting in the activation of phenoloxidase. Phenoloxidase converts phenol to quinones, and eventually melanin; (E) The piRNA pathway may play a compensatory role to the exo-RNAi pathway during arbovirus infection. Primary piRNAs are fed into the “ping-pong dependent” amplification cycle, whereby cleavage of cognate mRNA leads to production of secondary piRNAs. These in turn bind to complementary transcripts, re-starting the cycle. (F) The exo-RNAi pathway is initiated by cellular recognition of exogenous dsRNA. DCR2 cleavage of long dsRNA results in 21nt siRNA duplexes, which are loaded into the RISC. Single-stranded guide strand siRNAs direct RISC to viral genomic RNA by sequence complementarity, leading to cleavage of the virus RNA by AGO2. The DExD/H-domain of DCR2 also leads to induction of the secreted peptide vago, activating Jak/STAT and leading to downstream activation of the virus-inducible gene vir-1, restricting virus replication. (G) Signaling by initiator caspases to effector caspases results in programmed cell death. H) Recognition of PAMPs by unknown PRRs inhibits TOR-mediated negative regulation of phagophore formation, leading to mature autophagosomes, which fuse to lysosomes leading to degradation of the contents of the autophagosomes.
Paper: The Role of Innate Immunity in Conditioning Mosquito Susceptibility to West Nile Virus. Abhishek N. Prasad, et al. Viruses. 2013 Dec;5(12):3142-3170. PMC3967165, F1
Pathway figure: Mosquito innate immune pathways
